Pathway: ethanolamine degradation
Organism: Pseudomonas aeruginosa (strain UCBPP-PA14)

Class: Amine and polyamine degradation

Member: Ethanolamine ammonia-lyase small subunit, gene eutC (PA14_11760), UniProt Q02SJ2, EC 4.3.1.7
  ethanolamine = acetaldehyde + NH4(+) [RHEA:15313]
  Cofactors: adenosylcob(III)alamin
  Location: Bacterial microcompartment
  Evidence for the pathway: by sequence model
